Hydrogen sulfide biosynthesis in Synechococcus sp. (strain JA-2-3B'a(2-13)) (Cyanobacteria bacterium Yellowstone B-Prime)

Class: Sulfur metabolism

Sub-pathway: sulfite from sulfate
Step 2 of 3: Adenylyl-sulfate kinase, gene cysC (CYB_1417), UniProt Q2JLM3, EC 2.7.1.25
  adenosine 5'-phosphosulfate + ATP = 3'-phosphoadenylyl sulfate + ADP + H(+) [RHEA:24152]
  Evidence for the pathway: by sequence model
